KLKB1 (kallikrein B, plasma (Fletcher factor) 1)
Signalling relations curated in SPIKE. Organism: Homo sapiens.

- Member of: Kallikreins (family); prekallikrein:kininogen:C1q binding protein tetram (complex)
- Upstream: F12 activates (+) KLKB1. Extracted automatically from Kegg XML filespath:hsa04610
- Downstream: KLKB1 activates (+) KNG1. Extracted automatically from Kegg XML filespath:hsa04610
- Downstream: KLKB1 activates (+) PLG. Extracted automatically from Kegg XML filespath:hsa04610